Possible Homo sapiens genes, matched automatically to the figure's text: HIF1A, CD274, VEGFA, VEGFB, VEGFC, VEGFD, PGF, PDCD1, RPL17

Caption: Hypoxia-induced regulation of PD-L1 expression and immune evasion via the HIF-1α/VEGF pathway. CTL, cytotoxic T lymphocyte; DC, dendritic cell; HIF-1α, hypoxia inducible factor-1α; MDSC, myeloid-derived suppressor cell; PD-1, programmed death receptor 1; PD-L1, programmed death ligand 1; Treg, regulatory T cell; VEGF, vascular endothelial growth factor
Paper: The mechanism and research progress of PD-1/PD-L1 on immune escape of lung cancer. Zhenyu Li, et al. Transl Cancer Res. 2025 Sep 20;14(9). PMC12554497, F2
Pathway figure: Hypoxia-induced regulation of PD-L1 expression and immune evasion via the HIF-1A/VEGF pathway
